Pathway figure: Status-dependent regulation of Kyoto Encyclopedia of Genes and Genomes pathway hsa050160 Alzheimer’s disease at the cross-tissue level
Paper: Increased longevity due to sexual activity in mole-rats is associated with transcriptional changes in the HPA stress axis. Arne Sahm, et al. eLife. 2021;10:e57843. PMC8012063, F4
Candidate Homo sapiens genes, from OCR of the figure and alias matching: APP, BPI, NCSTN, IDE, LPL, APOE, BAD, CASP9, CASP3, FADD, BID, APAF1, SNCA, CASP12, ATF6, TNF, GSK3B, CASP7, HTT, MSN, SIN3A, REST, BDNF, HIP1, TBP, HT, SP1, TAF4, POC1A, SOD2, UCP1
Candidate Mus musculus genes, from OCR of the figure and alias matching: App, Bpi, cx, Ncstn, Ide, ap, Lpl, Apoe, Bad, Casp9, Casp3, Fadd, Bid, Apaf1, Snca, Casp12, Atf6, tp, Tnf, Gsk3b, Casp7, Htt, Msn, Sin3a, Rest, Bdnf, Hip1, Tbp, Ht, Spl, Sp1, Taf4, Poc1a, Sod2, Ucp1, Hc11, Amph, Th

Caption: The signal is mainly driven by the differential expression of the mitochondrial respiratory chain. Green/red color depicts the cross-tissue log2-fold-change (see legend for scale) with direction breeder/non-breeder.
